Curated chemical-gene interactions, Comparative Toxicogenomics Database
Organism: Homo sapiens

Effects on cell and tissue processes:
- [aristolochic acid I affects cellular metabolic process] which results in increased abundance of the compound, in Kidney, Cell Line (PMID 33212167)

Compound: diphenyl sulfoxide (MeSH C048860)
